Pathway figure: Yeast Pheromone Response Pathway
Paper: A mixture of feature experts approach for protein-protein interaction prediction. Yanjun Qi, et al. BMC Bioinformatics. 2007;8(Suppl 10):S6-S6. PMC2230507, Figure 6
Candidate Homo sapiens genes, from OCR of the figure and alias matching: PARPBP, IFITM5, SELL

Caption: Yeast Pheromone Response Pathway. The yeast pheromone response pathway. This figure is from the KEGG [25] database.
